A biochemical reaction

[Equation]
Xylitol + NAD+ <=> D-Xylose + NADH + H+

[Compounds]
* NAD+ (C00003, C21H28N7O14P2)
* NADH (C00004, C21H29N7O14P2)
* H+ (C00080, H)
* D-Xylose (C00181, C5H10O5)
* Xylitol (C00379, C5H12O5)

[Substrate-product pairs]
* NAD+ / NADH (RC00001)
* D-Xylose / Xylitol (RC00133)

[Pathways]
* Pentose and glucuronate interconversions (map00040)
* Metabolic pathways (map01100)

The reaction described above: xylitol:NAD+ oxidoreductase
KEGG reaction R09477

[Enzymes]
* D-xylose reductase [NAD(P)H] (EC 1.1.1.307)
* D-xylose reductase (NADH) (EC 1.1.1.430)

[Orthologs]
* D-xylose reductase (XYL1, XYRA, K17743): budding yeast GRE3

[Comment]
* NADP+ (see R01431)

[Cross-references]
* RHEA: 27444
